Inhibition of tyrosinase
Key event 1627, AOP-Wiki

Level of organisation: Molecular
Downstream events: Reduction of L-Dopaquinone

Part of:
- Inhibition of tyrosinase leads to decreased population in fish (AOP 292, as molecular initiating event)